A compound

[Properties]
  Formula: C7H10O7PR

[Reactions]
  this compound + NADP+ <=> (4-Alkanoyl-5-oxo-2,5-dihydrofuran-3-yl)methyl phosphate + NADPH + H+ (R11927, EC 1.3.1.113)

This compound is [(3S,4R)-4-Alkanoyl-5-oxooxolan-3-yl]methyl phosphate.
KEGG compound C21773

[Comment]
  Generic compound in reaction hierarchy

[Cross-references]
  PubChem: 354339116
